Subunit: MAP3K14
Organism: Homo sapiens

Complexes listed under this subunit:
MAP3K14 x2 [PDB; PDB:8yhw, PDB:4idt, PDB:6wpp, PDB:6z1t, PDB:4g3d, PDB:4dn5, PDB:6z1q, PDB:4idv]